Proposed Dab and Dap biosynthetic pathways(A) Proposed biosynthetic pathway to (2S,3R)-Dab (4) by DabA, DabB, and DabC
The dabABC operon is a marker of C4-alkylated monobactam biosynthesis and responsible for (2S,3R)-diaminobutyrate production. Rongfeng Li, et al. iScience. 2024 Mar 15;27(3). PMC10906522, F7

The proposed Dab and Dap biosynthetic pathways(A) Proposed biosynthetic pathway to (2S,3R)-Dab (4) by DabA, DabB, and DabC.(B) Proposed alternative biosynthetic pathway to l-Dap (3) by DabB and DabC

Automatic matches of the figure's words to Homo sapiens gene names (unchecked): ATP8A2, OPTC, SUCO, PLP1, PTHLH, PRDX5, PDXP, LRP5
